MNXR149503: reaction in the MetaNetX namespace

Reaction: (1R,2S,4R,8S,9S,12R)-2-Formyl-4,8-dimethyl-13-methylidenetetracyclo[10.2.1.01,9.03,8]pentadecane-4-carboxylic acid = gibberellin A53 aldehyde
Not balanced or not checked.
Compounds:
- (1R,2S,4R,8S,9S,12R)-2-Formyl-4,8-dimethyl-13-methylidenetetracyclo[10.2.1.01,9.03,8]pentadecane-4-carboxylic acid (MNXM729721; chebi:181385), C20H28O3, charge 0, SMILES C=C1C[C@]23C[C@H]1CC[C@H]2[C@]1(C)CCC[C@@](C)(C(=O)O)C1[C@@H]3C=O
- gibberellin A53 aldehyde (MNXM7377; chebi:29601), C20H28O4, charge 0, SMILES C=C1C[C@]23C[C@@]1(O)CC[C@H]2[C@]1(C)CCC[C@@](C)(C(=O)O)[C@H]1[C@@H]3C=O

The same reaction in each source database:
- KEGG R06328: Gibberellin A12 aldehyde <=> Gibberellin A53 aldehyde
